L-threonine degradation via oxydo-reductase pathway in Escherichia coli (strain UTI89 / UPEC)

Class: Amino-acid degradation

Sub-pathway: glycine from L-threonine
Step 1 of 2: L-threonine 3-dehydrogenase, gene tdh (UTI89_C4162), UniProt Q1R4X4, EC 1.1.1.103
  L-threonine + NAD(+) = (2S)-2-amino-3-oxobutanoate + NADH + H(+) [RHEA:13161]
  Cofactors: Zn(2+)
  Location: Cytoplasm
  Evidence for the pathway: by sequence model
